DENND1A: pathway-derived functional interactions
Reactome functional interaction network. Organism: Homo sapiens.

DENND1A acts on [catalysis] CHM, CHML, GDI1, GDI2, RAB35.
DENND1A is acted on by [catalysis] AKT1.
DENND1A is functionally linked, without direction, to [same complex, shared input] YWHAE.